Use of hyperpolarised 13C-MRI in clinical body imaging to probe cancer metabolism
The use of hyperpolarised 13C-MRI in clinical body imaging to probe cancer metabolism. Ramona Woitek, et al. Br J Cancer. 2021 Mar 30;124(7):1187-1198. PMC8007617, F1

Cancer cells frequently demonstrate increased levels of glycolysis including conversion of glucose into pyruvate and subsequently into lactate (the Warburg effect). Consequently, increased import of glucose into tumour cells is maintained by increased expression of glucose transporters (GLUT). The intravenously injected positron emission tomography (PET) tracer [18F]2-fluoro-2-deoxy-d-glucose ([18F]FDG) is similarly taken up via the same transporter and also undergoes subsequent phosphorylation catalysed by hexokinase; this phosphorylation prevents its subsequent export from the cell. Hyperpolarised [1-13C]pyruvate can be used to image metabolic alterations further down the glycolytic pathway. Monocarboxylate transporters (MCTs) mediate its uptake into cancer cells, where it undergoes reduction to [1-13C]lactate catalysed by lactate dehydrogenase (LDH), transamination to [1-13C]alanine by alanine-aminotransferase (ALT), or irreversible oxidative decarboxylation to acetyl Co-A, a reaction catalysed by pyruvate dehydrogenase (PDH). During the latter oxidation, the hyperpolarised 13C-label is transferred from the carboxyl (C1) position of pyruvate to 13CO2 and is detectable on spectroscopic imaging as bicarbonate (H13CO3−). An alternative fate of [1-13C]pyruvate is carboxylation via pyruvate carboxylase (PC) to [1-13C]oxaloacetic acid, which can then be metabolised to [1-13C]malate. Any fumarate that is formed through the reverse fumarase reaction is symmetrical and therefore any subsequent forward exchange via fumarase results in the production of four-carbon intermediates with the 13C-labelling also present at C4 ([4-13C]malate and [4-13C]oxalacetic acid). The metabolites of this pathway have been detected using hyperpolarised 13C-MRI in preclinical liver studies;, increased conversion of pyruvate into oxaloacetic acid has been demonstrated in lung and breast cancer using non-imaging studies, which raises important applications for detecting this reaction more generally within tumours. However, none of these four-carbon intermediates have been detected in cancer using clinical hyperpolarised 13C-MRI. The 13C-label in the C1 position is shown as yellow circles and in the C4 position as red circles. For clarity, enzymatic cofactors and some of the additional substrates and products have been omitted. Other metabolic alterations relevant for cancer imaging are accumulation of 2-hydroxyglutarate (2HG) due to mutated isocitrate dehydrogenase (IDH) in the tricarboxylic acid cycle and accumulation of succinate due to succinate dehydrogenase (SDH) deficiency.
